SynGO synapse annotation of Gria2
Organism: Mus musculus
Type: Gene Ontology causal activity model
Rationale: Fig.6: "Accumulation of the GluR-B subunits in somata and at synapses of GluR-A-deficient mice" - "...the number of anti-GluR-B labelled postsynaptic densities (PSDs) was about 1.5-fold increased compared to wild-type (Table 2)." - Based on the known transmembrane topology of the protein, the "integral component of ... membrane" term was chosen.. Experimental description: "Accumulation of the GluR-B subunits in somata and at synapses of GluR-A-deficient mice"
Gene products: Gria2

Annotated activities:
1. activity of Gria2 [electron microscopy, immunodetection assay: PMID 14555717]
   occurs in: postsynaptic density membrane (part of glutamatergic synapse (part of hippocampal formation)) [PMID 14555717]